RHEA:16449: aminoglycoside 6'-N-acetyltransferase

Enzyme classification: EC 2.3.1.82, aminoglycoside 6'-N-acetyltransferase
Equation: kanamycin B + acetyl-CoA = N(6')-acetylkanamycin B + CoA + H(+)
Left side:
- kanamycin B [kanamycin B(5+)]: CHEBI:58549; formula C18H42N5O10, charge 5; SMILES [NH3+]C[C@H]1O[C@H](O[C@H]2[C@H](O)[C@@H](O[C@H]3O[C@H](CO)[C@@H](O)[C@H]([NH3+])[C@H]3O)[C@H]([NH3+])C[C@@H]2[NH3+])[C@H]([NH3+])[C@@H](O)[C@@H]1O
- acetyl-CoA [acetyl-CoA(4−)]: CHEBI:57288; formula C23H34N7O17P3S, charge -4; SMILES CC(=O)SCCNC(=O)CCNC(=O)[C@H](O)C(C)(C)COP(=O)([O-])OP(=O)([O-])OC[C@H]1O[C@@H](n2cnc3c(N)ncnc32)[C@H](O)[C@@H]1OP(=O)([O-])[O-]
Right side:
- N(6')-acetylkanamycin B [N6'-acetylkanamycin B(4+)]: CHEBI:58390; formula C20H43N5O11, charge 4; SMILES CC(=O)NC[C@H]1O[C@H](O[C@H]2[C@H](O)[C@@H](O[C@H]3O[C@H](CO)[C@@H](O)[C@H]([NH3+])[C@H]3O)[C@H]([NH3+])C[C@@H]2[NH3+])[C@H]([NH3+])[C@@H](O)[C@@H]1O
- CoA [coenzyme A(4−)]: CHEBI:57287; formula C21H32N7O16P3S, charge -4; SMILES CC(C)(COP(=O)([O-])OP(=O)([O-])OC[C@H]1O[C@@H](n2cnc3c(N)ncnc32)[C@H](O)[C@@H]1OP(=O)([O-])[O-])[C@@H](O)C(=O)NCCC(=O)NCCS
- H(+) [hydron]: CHEBI:15378; formula H, charge 1; SMILES [H+]
Reaction SMILES (left to right): [NH3+]C[C@H]1O[C@H](O[C@H]2[C@H](O)[C@@H](O[C@H]3O[C@H](CO)[C@@H](O)[C@H]([NH3+])[C@H]3O)[C@H]([NH3+])C[C@@H]2[NH3+])[C@H]([NH3+])[C@@H](O)[C@@H]1O.CC(=O)SCCNC(=O)CCNC(=O)[C@H](O)C(C)(C)COP(=O)([O-])OP(=O)([O-])OC[C@H]1O[C@@H](N2C=NC3=C2N=CN=C3N)[C@H](O)[C@@H]1OP(=O)([O-])[O-]>>CC(=O)NC[C@H]1O[C@H](O[C@H]2[C@H](O)[C@@H](O[C@H]3O[C@H](CO)[C@@H](O)[C@H]([NH3+])[C@H]3O)[C@H]([NH3+])C[C@@H]2[NH3+])[C@H]([NH3+])[C@@H](O)[C@@H]1O.CC(C)(COP(=O)([O-])OP(=O)([O-])OC[C@H]1O[C@@H](N2C=NC3=C2N=CN=C3N)[C@H](O)[C@@H]1OP(=O)([O-])[O-])[C@@H](O)C(=O)NCCC(=O)NCCS.[H+]
Status: approved, chemically balanced.
Gene Ontology function: GO:0047663 aminoglycoside 6'-N-acetyltransferase activity
Cross-references: KEGG R01889

Enzymes curated in Swiss-Prot (12 proteins, 11 organisms):
- Acinetobacter baumannii: Aminoglycoside N(6')-acetyltransferase type 1 (Q43899; experimental; PMID:7810994)
- Acinetobacter genomosp. 13: Aminoglycoside N(6')-acetyltransferase type 1 (Q44245; experimental; PMID:7810994)
- Acinetobacter haemolyticus: Aminoglycoside N(6')-acetyltransferase type 1 (Q44057; experimental; PMID:8257129)
- Salmonella enteritidis: Aminoglycoside N(6')-acetyltransferase type 1 (Q9R381; experimental; PMID:10542165, PMID:15123251, PMID:18095712)
- Serratia marcescens: aacA4, Aminoglycoside N(6')-acetyltransferase type 1 (P20092; experimental; PMID:2824444); Aminoglycoside N(6')-acetyltransferase type 1 (Q54441; experimental; PMID:1354954)
- Stenotrophomonas maltophilia (Pseudomonas maltophilia) (Xanthomonas maltophilia): Aminoglycoside N(6')-acetyltransferase type 1 (Q9RBW7; experimental; PMID:10508008)
- Citrobacter koseri (Citrobacter diversus): aacA1, Aminoglycoside N(6')-acetyltransferase type 1 (P10051)
- Klebsiella aerogenes (Enterobacter aerogenes): aacA7, Aminoglycoside N(6')-acetyltransferase type 1 (P50858)
- Klebsiella pneumoniae: aacA4, Aminoglycoside N(6')-acetyltransferase type 1 (P19650)
- Morganella morganii (Proteus morganii): aacA7, Aminoglycoside N(6')-acetyltransferase type 1 (Q15BH7; by similarity)
- Salmonella typhimurium (strain LT2 / SGSC1412 / ATCC 700720): STM1619, Aminoglycoside N(6')-acetyltransferase type 1 (Q8ZPB6; by similarity)

Literature: PMID:836013, PMID:4935296, PMID:4614862
